MNXR155101: CDP-diacylglycerol synthase(20:5(5Z,8Z,11Z,14Z,17Z)/18:2(9Z,12Z))

Reaction: CDP-1,2-diacyl-sn-glycerol(20:5(5Z,8Z,11Z,14Z,17Z)/18:2(9Z,12Z)) (MNXM1092669) + diphosphate (MNXM11) = 1-5,8,11,14,17-eicosapentaenoyl-2-9,12-octadecadienoyl-sn-glycerol-3-phosphate (MNXM1093577) + CTP (MNXM1103718)
Not balanced or not checked.
Compounds:
- CDP-1,2-diacyl-sn-glycerol(20:5(5Z,8Z,11Z,14Z,17Z)/18:2(9Z,12Z)) (MNXM1092669; biggM:cdp12dgr205n3182n6)
- diphosphate (MNXM11; chebi:33019), HO7P2, charge -3, SMILES [H]OP(=O)([O-])OP(=O)([O-])[O-]
- 1-5,8,11,14,17-eicosapentaenoyl-2-9,12-octadecadienoyl-sn-glycerol-3-phosphate (MNXM1093577; biggM:pa205n3182n6)
- CTP (MNXM1103718; chebi:37563), C9H12N3O14P3, charge -4, SMILES NC1=NC(=O)N([C@@H]2O[C@H](COP(=O)([O-])OP(=O)([O-])OP(=O)([O-])[O-])[C@@H](O)[C@H]2O)C=C1

The same reaction in each source database:
- BiGG CDPDAGS_EPA_LNA_c (CDP-diacylglycerol synthase(20:5(5Z,8Z,11Z,14Z,17Z)/18:2(9Z,12Z))): Diphosphate + CDP-1,2-diacyl-sn-glycerol(20:5(5Z,8Z,11Z,14Z,17Z)/18:2(9Z,12Z)) = CTP C9H12N3O14P3 + H+ + 1-5,8,11,14,17-eicosapentaenoyl-2-9,12-octadecadienoyl-sn-glycerol-3-phosphate
